Curated chemical-gene interactions, Comparative Toxicogenomics Database
Organism: Rattus norvegicus

Interactions in context:
- GSTA3 protein results in decreased susceptibility to the compound (PMID 12872145, 9414483)

Compound: Nitrogen Mustard Compounds (MeSH D009588)
